Reaction: Reduced glutathione + 4-Methylphenylglyoxal <-> 4-Methyl-S-mandelylglutathione (SABIO-RK)

Rattus norvegicus: lactoylglutathione lyase (EC 4.4.1.5), Glo1 (Q6P7Q4). Source: Purification and kinetic study of glyoxalase-I from rat liver, erythrocytes, brain and kidney (PMID 953039).
  - 4-Methylphenylglyoxal + Reduced glutathione => 4-Methyl-S-mandelylglutathione; tissue liver; rate law Michaelis-Menten; pH 7, 25 °C; Vmax 0.003283 mol s^-1 g^-1, Km(4-Methylphenylglyoxal) 2e-05 M, concentration(4-Methylphenylglyoxal) 0 to 0.003 M, concentration(Reduced glutathione) 0.003 M
  - 4-Methylphenylglyoxal + Reduced glutathione => 4-Methyl-S-mandelylglutathione; tissue erythrocyte; rate law Michaelis-Menten; pH 7, 25 °C; concentration(Reduced glutathione) 0.003 M, Vmax 0.00805 mol s^-1 g^-1, Km(4-Methylphenylglyoxal) 2e-05 M, concentration(4-Methylphenylglyoxal) 0 to 0.003 M